The hexosamine biosynthetic pathway
O-GlcNAcylation and Phosphorylation Crosstalk in Vascular Smooth Muscle Cells: Cellular and Therapeutic Significance in Cardiac and Vascular Pathologies. Israel O. Bolanle, et al. Int J Mol Sci. 2025 Apr;26(7). PMC11989994, F1

Schematic of the hexosamine biosynthetic pathway. Glucose is converted to fructose-6P (fructose-6-phosphate) once it enters the HBP. Next, glutamine-fructose-6P amidotransferase 1 (GFAT), the HBP’s rate-limiting enzyme, adds an amino group from glutamine to fructose-6-phosphate to create glucosamine-6-phosphate (GlcN-6-P). Following this, in the presence of acetyl-CoA, glucosamine-phosphate N-acetyltransferase (GNPNAT, EMeg32) quickly acetylates GlcN-6P to form N-acetylglucosamine-6-phosphate (GlcNAc-6P). GlcNAc phosphomutase (PGM3/AGM1) then isomerises this compound to produce N-acetylglucosamine-1-phosphate (GlcNAc-1P). This is then added to the sugar by UDP-N-acetylhexosamine pyrophosphorylase 1 (UAP/AGX1) to yield UDP-GlcNAc which is the amino sugar substrate for protein O-GlcNAcylation. Protein O-GlcNAcylation is a nutrient- and stress-responsive PTM controlled by two enzymes, O-GlcNAc transferase (OGT) and O-GlcNAcase (OGA). While OGT catalyses the attachment of the O-GlcNAc moiety from a UDP-GlcNAc substrate to target proteins, OGA reverses this process [47]. O-GlcNAcylation occurs on serine and threonine residues of target proteins, sites that may also be targets for phosphorylation by Ser/Thr-directed protein kinases. Glc-6P (Glucose-6-phosphate), Fruc-6P (fructose-6-phosphate), GFAT (glutamine:fructose-6-phosphate amidotransferase), GNA1/GNPNAT1 (glucosamine-6-phosphate N-acetyltransferase), GlcNAc-1P (N-acetylglucosamine-1-phosphate), PGM3/AGM1 (phosphoglucomutase), UDP-GlcNAc (uridine diphosphate-N-acetylglucosamine), S (serine), and T (threonine)

Text mining of the figure suggests these Homo sapiens genes: AZU1, HDLBP, SLBP, STAM2, HEBP1, GFPT1, GFPT2, GNPNAT1, OGT, EOGT, POMGNT1, POMGNT2
